7,8-dihydro-8-oxoguanine
Mus musculus, Comparative Toxicogenomics Database, MeSH C453560

Interactions in context:
- OGG1 protein affects the reaction [Methamphetamine results in increased abundance of 7,8-dihydro-8-oxoguanine] (PMID 18768699)
